Variant: OTC deficiency
KEGG variant 5009v1, Homo sapiens
Type: Loss of function
Gene: OTC  ornithine transcarbamylase

Variations
mutations; OmimVar: 300461

Networks
Urea cycle (nt06010)

Diseases
Ornithine transcarbamylase deficiency (H00187)

References
Azevedo L et al. Mutational spectrum and linkage disequilibrium patterns at the ornithine transcarbamylase gene (OTC). Ann Hum Genet 70:797-801 (2006) PMID:17044854
